gingipain K
KEGG ortholog K19237
Symbol: kgp
EC: 3.4.22.47

[Functional classification]
* KEGG Orthology (KO) > Brite Hierarchies > Protein families: metabolism > Peptidases and inhibitors
* Enzymes > 3. Hydrolases > 3.4  Acting on peptide bonds (peptidases) > 3.4.22  Cysteine endopeptidases > 3.4.22.47  gingipain K
* Peptidases and inhibitors > Cysteine peptidases > Family C25: gingipain family

[References]
* Abe N et al. Biochemical and functional properties of lysine-specific cysteine proteinase (Lys-gingipain) as a virulence factor of Porphyromonas gingivalis in periodontal disease. J Biochem 123:305-12 (1998) PMID:9538207
